Organism: Mus musculus
Source: PhosphoSitePlus regulatory sites

Modified sites with a known effect (3):
- S2 phosphorylation: ______MsRQVVRSS | function: intracellular localization | process: exocytosis, altered; cytoskeletal reorganization | note: inhibits MC (mast cells) degranulation | PMID 21844203
- T418 phosphorylation: DSARRRAtPEPSGTP | domain Trimer_CC | process: cell motility, altered; cytoskeletal reorganization | PMID 20937706
- S426 phosphorylation: PEPSGTPsSDTVSRL | domain Trimer_CC | function: molecular association, regulation; enzymatic activity, induced | protein binding: PPM1D (induced) | note: induces PLC activity | PMID 37386173

Protein: Coro1a (coronin, actin binding protein 1A)
Protein type: Cytoskeletal; Motility/polarity/chemotaxis
UniProt: O89053
